References for The Amino Acid-Polyamine-Organocation (APC) Family (TC 2.A.3) (part 1 of 2)
============================================================

and Rudnick G. (2011). Cytoplasmic permeation pathway of neurotransmitter transporters. Biochemistry. 50(35):7462-75.
Aouida, M., A. Leduc, R. Poulin, II, and D. Ramotar. (2005). AGP2 encodes the major permease for high affinity polyamine import in Saccharomyces cerevisiae. J. Biol. Chem. 280: 24267-24276.
Aspuria, P.J. and F. Tamanoi. (2008). The Tsc/Rheb signaling pathway controls basic amino acid uptake via the Cat1 permease in fission yeast. Mol. Genet. Genomics 279: 441-450.
Baba, H., M. Kanda, K. Sawaki, S. Nakamura, S. Ueda, D. Shimizu, M. Koike, Y. Kodera, and T. Fujii. (2022). SLC7A9 as a Potential Biomarker for Lymph Node Metastasis of Esophageal Squamous Cell Carcinoma. Ann Surg Oncol 29: 2699-2709.
Baisa, G., N.J. Stabo, and R.A. Welch. (2013). Characterization of Escherichia coli D-cycloserine transport and resistant mutants. J. Bacteriol. 195: 1389-1399.
Banjarnahor, S., L.A. Scherpinski, M. Keller, J. König, and R. Maas. (2024). Differential uptake of arginine derivatives by the human heteromeric amino acid transporter bAT-rBAT (SLC7A9-SLC3A1). Naunyn Schmiedebergs Arch Pharmacol. [Epub: Ahead of Print]
Bartoccioni, P., C. Del Rio, M. Ratera, L. Kowalczyk, J.M. Baldwin, A. Zorzano, M. Quick, S.A. Baldwin, J.L. Vázquez-Ibar, and M. Palacín. (2010). Role of transmembrane domain 8 in substrate selectivity and translocation of SteT, a member of the L-amino acid transporter (LAT) family. J. Biol. Chem. 285: 28764-28776.
Bianconi, D., E. Fabian, M. Herac, M. Kieler, J. Thaler, G. Prager, and M. Unseld. (2022). Expression of CD98hc in Pancreatic Cancer and Its Role in Cancer Cell Behavior. J Cancer 13: 2271-2280.
Bik-Multanowski, M., A. Madetko-Talowska, I. Betka, E. Swieczka, B. Didycz, K. Orchel-Szastak, K. Bik-Multanowska, E. Starostecka, J. Jaglowska, R. Mozrzymas, J. Zolkowska, K. Chyz, and D. Korycinska-Chaaban. (2020). Carriership of the rs113883650/rs2287120 haplotype of the () gene increases the risk of obesity in infants with phenylketonuria. Mol Genet Metab Rep 25: 100640.
Bik-Multanowski, M., B. Didycz, and K. Bik-Multanowska. (2022). Management precautions for risk of obesity are necessary among infants with PKU carrying the rs113883650 variant of the LAT1 gene: A cross-sectional study. PLoS One 17: e0264084.
Bippes, C.A., A. Zeltina, F. Casagrande, M. Ratera, M. Palacin, D.J. Muller, and D. Fotiadis. (2009). Substrate binding tunes conformational flexibility and kinetic stability of an amino acid antiporter. J. Biol. Chem. 284: 18651-18663.
Blinker, S., J. Vreede, P. Setlow, and S. Brul. (2021). Predicting the Structure and Dynamics of Membrane Protein GerAB from. Int J Mol Sci 22:.
Bröer, S. (2008). Amino acid transport across mammalian intestinal and renal epithelia. Physiol. Rev. 88: 249-286.
Brechtel, C.E. and S.C. King. (1998). 4-Aminobutyrate (GABA) transporters from the amine-polyamine-choline superfamily: substrate specificity and ligand recognition profile of the 4-aminobutyrate permease from Bacillus subtilis. Biochem. J. 333(Pt3): 565-571.
Bröer, A., C.A. Wagner, F. Lang, and S. Bröer. (2000). The heterodimeric amino acid transporter 4F2hc/y+LAT2 mediates arginine efflux in exchange with glutamine. Biochem. J. 349Pt3: 787-795.
Cabrera-Martinez, R.-M., F. Tovar-Rojo, V.R. Vepachedu, and P. Setlow. (2003). Effects of overexpression of nutrient receptors on germination of spores of Bacillus subtilis. J. Bacteriol. 185: 2457-2464.
Cao, Z., Y. Xue, and J. Wang. (2023). Screening diagnostic markers of osteoporosis based on ferroptosis of osteoblast and osteoclast. Aging (Albany NY) 15:. [Epub: Ahead of Print]
Cappellazzo, G., L. Lanfranco, M. Fitz, D. Wipf, and P. Bonfante. (2008). Characterization of an amino acid permease from the endomycorrhizal fungus Glomus mosseae. Plant Physiol. 147: 429-437.
Casagrande, F., M. Ratera, A.D. Schenk, M. Chami, E. Valencia, J.M. Lopez, D. Torrents, A. Engel, M. Palacin, and D. Fotiadis. (2008). Projection structure of a member of the amino acid/polyamine/organocation transporter superfamily. J. Biol. Chem. 283: 33240-33248.
Chairoungdua, A., H. Segawa, J.Y. Kim, K. Miyamoto, H. Haga, Y. Fukui, K. Mizoguchi, H. Ito, E. Takeda, H. Endou, and Y. Kanai. (1999). Identification of an amino acid transporter associated with the cystinuria-related type II membrane glycoprotein. J. Biol. Chem. 274: 28845-28848.
Chairoungdua, A., Y. Kanai, H. Matsuo, J. Inatomi, D.K. Kim, and H. Endou. (2001). Identification and characterization of a novel member of the heterodimeric amino acid transporter family presumed to be associated with an unknown heavy chain. J. Biol. Chem. 276: 49390-49399.
Chen, J.M., S. Uplekar, S.V. Gordon, and S.T. Cole. (2012). A point mutation in cycA partially contributes to the D-cycloserine resistance trait of Mycobacterium bovis BCG vaccine strains. PLoS One 7: e43467.
Chen, Q., T. Zhang, R. Zeng, K. Zhang, B. Li, Z. Zhu, X. Ma, Y. Zhang, L. Li, J. Zhu, and G. Zhang. (2024). The E3 ligase TRIM7 suppresses the tumorigenesis of gastric cancer by targeting SLC7A11. Sci Rep 14: 6655.
Chen, S., G. Li, Z. Jiang, Y. Xu, A. Aipire, and J. Li. (2025). Regulation of dendritic cell biology by amino acids and their transporters. Front Immunol 16: 1626973.
Choi, J., W. Li, B. Schindell, L. Ni, S. Liu, X. Zhao, J. Gong, M. Nyachoti, and C. Yang. (2020). Molecular cloning, tissue distribution and the expression of cystine/glutamate exchanger (xCT, SLC7A11) in different tissues during development in broiler chickens. Anim Nutr 6: 107-114.
Closs, E.I. (1996). CATs, a family of three distinct mammalian cationic amino acid transporters. Amino Acids 11: 193-208.
Closs, E.I., L.M. Albritton, J.W. Kim, and J.M. Cunningham. (1993). Identification of a low affinity, high capacity transporter of cationic amino acids in mouse liver. J. Biol. Chem. 268: 7538-7544.
Cooper, G.R. and A. Moir. (2011). Amino acid residues in the GerAB protein important in the function and assembly of the alanine spore germination receptor of Bacillus subtilis 168. J. Bacteriol. 193: 2261-2267.
Cosgriff, A.J. and A.J. Pittard. (1997). A topological model for the general aromatic amino acid permease, AroP, of Escherichia coli. J. Bacteriol. 179: 3317-3323.
Cosgriff, A.J., G. Brasier, J. Pi, C. Dogovski, J.P. Sarsero, and A.J. Pittard. (2000). The study of AroP-PheP chimeric proteins and identification of a residue involved in tryptophan transport. J. Bacteriol. 182: 2207-2217.
Das, S., D.R. Gardner, M. Neyaz, A.B. Charleston, 3rd, D. Cook, and R. Creamer. (2023). Silencing of the Transmembrane Transporter () Gene of the Fungus Results in a Reduction of Mycotoxin Transport. J Fungi (Basel) 9:.
De Biase, D. and E. Pennacchietti. (2012). Glutamate decarboxylase-dependent acid resistance in orally acquired bacteria: function, distribution and biomedical implications of the gadBC operon. Mol. Microbiol. 86: 770-786.
den Hengst, C.D., M. Groeneveld, O.P. Kuipers, and J. Kok. (2006). Identification and functional characterization of the Lactococcus lactis CodY-regulated branched-chain amino acid permease BcaP (CtrA). J. Bacteriol. 188: 3280-3289.
Deutschbauer, A., M.N. Price, K.M. Wetmore, W. Shao, J.K. Baumohl, Z. Xu, M. Nguyen, R. Tamse, R.W. Davis, and A.P. Arkin. (2011). Evidence-based annotation of gene function in Shewanella oneidensis MR-1 using genome-wide fitness profiling across 121 conditions. PLoS Genet 7: e1002385.
Diallinas, G. (2017). Transceptors as a functional link of transporters and receptors. Microb Cell 4: 69-73.
Didion, T., B. Regenberg, M.U. Jørgensen, M.C. Kielland-Brandt, and H.A. Andersen. (1998). The permease homologue Ssy1p controls the expression of amino acid and peptide transporter genes in Saccharomyces cerevisiae. Mol. Microbiol. 27: 643-650.
Dogovski, C., J. Pi, and A.J. Pittard. (2003). Putative interhelical interactions within the PheP protein revealed by second-site suppressor analysis. J. Bacteriol. 185: 6225-6232.
Ekblad, B., J. Nissen-Meyer, and T. Kristensen. (2017). Whole-genome sequencing of mutants with increased resistance against the two-peptide bacteriocin plantaricin JK reveals a putative receptor and potential docking site. PLoS One 12: e0185279.
Fang, X., Y. Ruan, X. Yin, J. Wang, C. Chen, Y. Hu, H. Wang, J. Pi, and Y. Xu. (2025). The role of SLC7A11 in arsenite-induced oncogenic phenotypes of human bronchial epithelial cells: A metabolic perspective. Environ Pollut 376: 126381.
Fang, Y., H. Jayaram, T. Shane, L. Kolmakova-Partensky, F. Wu, C. Williams, Y. Xiong, and C. Miller. (2009). Structure of a prokaryotic virtual proton pump at 3.2 Å resolution. Nature 460: 1040-1043.
Fang, Y., L. Kolmakova-Partensky, and C. Miller. (2007). A bacterial arginine-agmatine exchange transporter involved in extreme acid resistance. J. Biol. Chem. 282: 176-182.
Fantone, S., F. Piani, F. Olivieri, M.R. Rippo, A. Sirico, N. Di Simone, D. Marzioni, and G. Tossetta. (2024). Role of SLC7A11/xCT in Ovarian Cancer. Int J Mol Sci 25:.
Farcasanu, I.C., M. Mizunuma, D. Hirata, and T. Miyakawa. (1998). Involvement of histidine permease (Hip1p) in manganese transport in Saccharomyces cerevisiae. Mol. Gen. Genet. 259: 541-548.
Fernández, E., D. Torrents, A. Zorzano, M. Palacín, and J. Chillaron. (2005). Identification and functional characterization of a novel low affinity aromatic-preferring amino acid transporter (arpAT). One of the few proteins silenced during primate evolution. J. Biol. Chem. 280: 19364-19372.
Fernández-Murray, J.P., M.H. Ngo, and C.R. McMaster. (2013). Choline transport activity regulates phosphatidylcholine synthesis through choline transporter Hnm1 stability. J. Biol. Chem. 288: 36106-36115.
Ferson, A.E., L.V. Wray, Jr, and S.H. Fisher. (1996). Expression of the Bacillus subtilis gabP gene is regulated independently in response to nitrogen and amino acid availability. Mol. Microbiol. 22: 693-701.
Fischer, W.-N., B. André, D. Rentsch, S. Krolkiewics, M. Tegeder, K. Breitkreuz, and W.B. Frommer. (1998). Amino acid transport in plants. Trends Plant Sci. 3: 188-195.
Frommer, W.B., S. Hummel, M. Unseld, and O. Ninnemann. (1995). Seed and vascular expression of a high-affinity transporter for cationic amino acids in Arabidopsis. Proc. Natl. Acad. Sci. USA 92: 12036-12040.
Fujita M. and Shinozaki K. (2014). Identification of polyamine transporters in plants: paraquat transport provides crucial clues. Plant Cell Physiol. 55(5):855-61.
Fukasawa, Y., H. Segawa, J.Y. Kim, A. Chairoungdua, D.K. Kim, H. Matsuo, S.H. Cha, H. Endou, and Y. Kanai. (2000). Identification and characterization of a Na(+)-independent neutral amino acid transporter that associates with the 4F2 heavy chain and exhibits substrate selectivity for small neutral D- and L-amino acids. J. Biol. Chem. 275: 9690-9698.
Gao, X., F. Lu, L. Zhou, S. Dang, L. Sun, X. Li, J. Wang, and Y. Shi. (2009). Structure and mechanism of an amino acid antiporter. Science 324: 1565-1568.
Gasol, E., M. Jiménez-Vidal, J. Chillarón, A. Zorzano, and M. Palacín. (2004). Membrane topology of system xc- light subunit reveals a re-entrant loop with substrate-restricted accessibility. J. Biol. Chem. 279: 31228-31236.
Gaudet, I.D., H. Xu, E. Gordon, G.A. Cannestro, M.L. Lu, and J. Wei. (2024). Elevated SLC7A2 expression is associated with an abnormal neuroinflammatory response and nitrosative stress in Huntington''s disease. J Neuroinflammation 21: 59.
Gong, S., H. Richard, and J.W. Foster. (2003). YjdE (AdiC) is the arginine:agmatine antiporter essential for arginine-dependent acid resistance in Escherichia coli. J. Bacteriol. 185: 4402-4409.
Gong, Y., H. Yang, T. Chen, J. Zhang, B. Kong, W. Shuai, and H. Huang. (2025). USP38 exacerbates myocardial injury and malignant ventricular arrhythmias after ischemia/reperfusion by promoting ferroptosis through the P53/SLC7A11 pathway. Int Immunopharmacol 145: 113727.
Guo, L.Y., S.L. Zheng, J. Li, Q. Zhu, W.H. Duan, Y. Zhang, Y.T. Zhu, and M. Hu. (2019). Phenotypic variability of SLC7A14 mutations in patients with inherited retinal dystrophy. Ophthalmic Genet 40: 118-123.
Habermeier, A., S. Wolf, U. Martiné, P. Gräf, and E.I. Closs. (2003). Two amino acid residues determine the low substrate affinity of human cationic amino acid transporter-2A. J. Biol. Chem. 278: 19492-19499.
Hagiwara, K., S. Nagamori, Y.M. Umemura, R. Ohgaki, H. Tanaka, D. Murata, S. Nakagomi, K.H. Nomura, E. Kage-Nakadai, S. Mitani, K. Nomura, and Y. Kanai. (2012). NRFL-1, the C. elegans NHERF Orthologue, Interacts with Amino Acid Transporter 6 (AAT-6) for Age-Dependent Maintenance of AAT-6 on the Membrane. PLoS One 7: e43050.
Hammes, U.Z., E. Nielsen, L.A. Honaas, C.G. Taylor, and D.P. Schachtman. (2006). AtCAT6, a sink-tissue-localized transporter for essential amino acids in Arabidopsis. The Plant Journal 48: 414-426.
Han, Y., L. Fu, Y. Kong, C. Jiang, L. Huang, and H. Zhang. (2024). STEAP3 Affects Ovarian Cancer Progression by Regulating Ferroptosis through the p53/SLC7A11 Pathway. Mediators Inflamm 2024: 4048527.
Hasegawa, M., H. Takahashi, H. Rajabi, M. Alam, Y. Suzuki, L. Yin, A. Tagde, T. Maeda, M. Hiraki, V.P. Sukhatme, and D. Kufe. (2016). Functional interactions of the cystine/glutamate antiporter, CD44V and MUC1-C oncoprotein in triple-negative breast cancer cells. Oncotarget. [Epub: Ahead of Print]
Hasne, M.P. and B. Ullman. (2005). Identification and characterization of a polyamine permease from the protozoan parasite Leishmania major. J. Biol. Chem. 280: 15188-15194.
Hatori, Y., A. Hirata, C. Toyoshima, D. Lewis, R. Pilankatta, and G. Inesi. (2008). Intermediate phosphorylation reactions in the mechanism of ATP utilization by the copper ATPase (CopA) of Thermotoga maritima. J. Biol. Chem. 283: 22541-22549.
Hatori, Y., D. Lewis, C. Toyoshima, and G. Inesi. (2009). Reaction cycle of Thermotoga maritima copper ATPase and conformational characterization of catalytically deficient mutants. Biochemistry 48: 4871-4880.
Hatori, Y., E. Majima, T. Tsuda, and C. Toyoshima. (2007). Domain organization and movements in heavy metal ion pumps: papain digestion of CopA, a Cu+-transporting ATPase. J. Biol. Chem. 282: 25213-25221.
Hinz KM., Meyer K., Kinne A., Schulein R., Kohrle J. and Krause G. (2015). Structural insights into thyroid hormone transport mechanisms of the L-type amino acid transporter 2. Mol Endocrinol. 29(6):933-42.
Honoré, N. and S.T. Cole. (1990). Nucleotide sequence of the aroP gene encoding the general aromatic amino acid transport protein of Escherichia coli K-12: homology with yeast transport proteins. Nucleic Acids Res 18: 653.
Hu, L.A. and S.C. King. (1998a). Functional significance of the "signature cysteine" in helix 8 of the Escherichia coli 4-aminobutyrate transporter from the amine-polyamine-choline superfamily. J. Biol. Chem. 273: 20162-20167.
Hu, L.A. and S.C. King. (1998b). Functional sensitivity of polar surfaces on transmembrane helix 8 and cytoplasmic loop 8-9 of the Escherichia coli GABA (4-aminobutyrate) transporter encoded by gabP: mutagenic analysis of a consensus amphipathic region found in transporters from bacteria to mammals. Biochem. J. 330: 771-776.
Hu, L.A. and S.C. King. (1998c). Membrane topology of the Escherichia coli γ-aminobutyrate transporter: implications on the topology and mechanism of prokaryotic and eukaryotic transporters from the APC superfamily. Biochem. J. 336: 69-76.
Hu, W.S., Y.H. Lin, and C.C. Shih. (2007). A proteomic approach to study Salmonella enterica serovar Typhimurium putative transporter YjeH associated with ceftriaxone resistance. Biochem. Biophys. Res. Commun. 361: 694-699.
Hu, X., Y. Zhang, L. Guo, R. Xiao, L. Yuan, and F. Liu. (2024). Comprehensive Analysis of Bulk RNA-Seq and Single-Cell RNA-Seq Data Unveils Sevoflurane-Induced Neurotoxicity Through SLC7A11-Associated Ferroptosis. J Cell Mol Med 28: e70307.
Huang, R., H. Wang, J. Hong, J. Wu, O. Huang, J. He, W. Chen, Y. Li, X. Chen, K. Shen, and Z. Wang. (2023). Targeting glutamine metabolic reprogramming of SLC7A5 enhances the efficacy of anti-PD-1 in triple-negative breast cancer. Front Immunol 14: 1251643.
Hutchinson, K. and A. Schlessinger. (2024). Comprehensive Characterization of LAT1 Cholesterol-Binding Sites. J Chem Theory Comput 20: 3349-3358.
Hutchinson, K., D.B. Silva, J. Bohlke, C. Clausen, A.A. Thomas, M. Bonomi, and A. Schlessinger. (2022). Describing inhibitor specificity for the amino acid transporter LAT1 from metainference simulations. Biophys. J. [Epub: Ahead of Print]
Igarashi, K. and K. Kashiwagi. (1996). Polyamine transport inEscherichia coli. Amino Acids 10: 83-97.
Igarashi, K. and K. Kashiwagi. (2010). Characteristics of cellular polyamine transport in prokaryotes and eukaryotes. Plant Physiol. Biochem 48: 506-512.
Isnard, A.D., D. Thomas, and Y. Surdin-Kerjan. (1996). The study of methionine uptake in Saccharomyces cerevisiae reveals a new family of amino acid permeases. J. Mol. Biol. 262: 473-484.
Ito, K., and Groudine M. (1997). A New Member of the Cationic Amino Acid Transporter Family Is Preferentially Expressed in Adult Mouse Brain. J. Biol. Chem. 272: 26780-26786.
Iyer, R., C. Williams, and C. Miller. (2003). Arginine-agmatine antiporter in extreme acid resistance in Escherichia coli. J. Bacteriol. 185: 6556-6561.
Jack, D.L., I.T. Paulsen, and M.H. Saier, Jr. (2000). The amino acid/polyamine/organocation (APC) superfamily of transporters specific for amino acids, polyamines and organocations. Microbiology 146: 1797-1814.
Jaenecke, I., J.P. Boissel, M. Lemke, J. Rupp, B. Gasnier, and E.I. Closs. (2012). A chimera carrying the functional domain of the orphan protein SLC7A14 in the backbone of SLC7A2 mediates trans-stimulated arginine transport. J. Biol. Chem. 287: 30853-30860.
Jennings, M.P., J.K. Anderson, and I.R. Beacham. (1995). Cloning and molecular analysis of the Salmonella enterica ansP gene, encoding an L-asparagine permease. Microbiology 141(Pt1): 141-146.
Ji, X., X. Yang, N. Wang, M. Kang, Y. Wang, L. Rong, Y. Fang, and Y. Xue. (2018). Function of SLC7A7 in T-Cell Acute Lymphoblastic Leukemia. Cell Physiol Biochem 48: 731-740.
Jiang, Y. and M. Sun. (2024). SLC7A11: the Achilles heel of tumor? Front Immunol 15: 1438807.
Jin, J., C. Kim, Q. Xia, T.M. Gould, W. Cao, H. Zhang, X. Li, D. Weiskopf, A. Grifoni, A. Sette, C.M. Weyand, and J.J. Goronzy. (2021). Activation of mTORC1 at late endosomes misdirects T cell fate decision in older individuals. Sci Immunol 6:.
Johnson, D.A., S.G. Tetu, K. Phillippy, J. Chen, Q. Ren, and I.T. Paulsen. (2008). High-throughput phenotypic characterization of Pseudomonas aeruginosa membrane transport genes. PLoS Genet 4: e1000211.
Johnson, S.S., P.K. Hanson, R. Manoharlal, S.E. Brice, L.A. Cowart, and W.S. Moye-Rowley. (2010). Regulation of Yeast Nutrient Permease Endocytosis by ATP-binding Cassette Transporters and a Seven-transmembrane Protein, RSB1. J. Biol. Chem. 285: 35792-35802.
Kahlhofer, J. and D. Teis. (2022). The human LAT1-4F2hc (SLC7A5-SLC3A2) transporter complex: Physiological and pathophysiological implications. Basic Clin Pharmacol Toxicol. [Epub: Ahead of Print]
Kaleeba, J.A. and E.A. Berger. (2006). Kaposi''s sarcoma-associated herpesvirus fusion-entry receptor: cystine transporter xCT. Science 311: 1921-1924.
Kalli, S., C. Vallieres, J. Violet, J.W. Sanders, J. Chapman, J.P. Vincken, S.V. Avery, and C. Araya-Cloutier. (2023). Cellular Responses and Targets in Food Spoilage Yeasts Exposed to Antifungal Prenylated Isoflavonoids. Microbiol Spectr e0132723. [Epub: Ahead of Print]
Kalwan, G., P. Priyadarshini, K. Kumar, Y.K. Yadava, S. Yadav, D. Kohli, S.S. Gill, K. Gaikwad, V. Hegde, and P.K. Jain. (2023). Genome wide identification and characterization of the amino acid transporter (AAT) genes regulating seed protein content in chickpea (Cicer arietinum L.). Int J Biol Macromol 252: 126324. [Epub: Ahead of Print]
Kanai, Y., Y. Fukasawa, S.H. Cha, H. Segawa, A. Chairoungdua, D.K. Kim, H. Matsuo, J.Y. Kim, K. Miyamoto, E. Takeda, and H. Endou. (2000). Transport properties of a system y+L neutral and basic amino acid transporter. J. Biol. Chem. 275: 20787-20793.
Kanda, N. and F. Abe. (2013). Structural and functional implications of the yeast high-affinity tryptophan permease Tat2. Biochemistry 52: 4296-4307.
Kaper, T., L.L. Looger, H. Takanaga, M. Platten, L. Steinman, and W.B. Frommer. (2007). Nanosensor detection of an immunoregulatory tryptophan influx/kynurenine efflux cycle. PLoS Biol. 5: e257.
Kashiwagi, K. and K. Igarashi. (2011). Identification and assays of polyamine transport systems in Escherichia coli and Saccharomyces cerevisiae. Methods Mol Biol 720: 295-308.
Kashiwagi, K., S. Shibuya, H. Tomitori, A. Kuraishi, and K. Igaragshi. (1997). Excretion and uptake of putrescine by the PotE protein in Escherichia coli. J. Biol. Chem. 272: 6318-6323.
Kaur, J., E. Olkhova, V.N. Malviya, E. Grell, and H. Michel. (2014). A L-lysine transporter of high stereoselectivity of the amino acid-polyamine-organocation (APC) superfamily: production, functional characterization, and structure modeling. J. Biol. Chem. 289: 1377-1387.
Keriel, A., E. Botella, S. Estrach, G. Bragagnolo, A.C. Vergunst, C.C. Feral, and D. O'Callaghan. (2015). Brucella Intracellular Life Relies on the Transmembrane Protein CD98 Heavy Chain. J Infect Dis 211: 1769-1778.
Khavinson, V.K., N.S. Linkova, A.I. Rudskoy, and M.G. Petukhov. (2023). Feasibility of Transport of 26 Biologically Active Ultrashort Peptides via LAT and PEPT Family Transporters. Biomolecules 13:.
Khozov, A.A., D.M. Bubnov, E.D. Plisov, T.V. Vybornaya, T.V. Yuzbashev, G. Agrimi, E. Messina, A.A. Stepanova, M.D. Kudina, N.V. Alekseeva, A.I. Netrusov, and S.P. Sineoky. (2023). A study on L-threonine and L-serine uptake in K-12. Front Microbiol 14: 1151716.
Kinne, A., M. Wittner, E.K. Wirth, K.M. Hinz, R. Schülein, J. Köhrle, and G. Krause. (2015). Involvement of the L-Type Amino Acid Transporter Lat2 in the Transport of 3,3''-Diiodothyronine across the Plasma Membrane. Eur Thyroid J 4: 42-50.
Kinne, A., R. Schülein, and G. Krause. (2011). Primary and secondary thyroid hormone transporters. Thyroid Res 4Suppl1: S7.
Kitajima, T., Y. Chiba, and Y. Jigami. (2010). Mutation of high-affinity methionine permease contributes to selenomethionyl protein production in Saccharomyces cerevisiae. Appl. Environ. Microbiol. 76: 6351-6359.
Knight, L.J., R.M. Martis, P.J. Donaldson, M.L. Acosta, and J.C. Lim. (2023). Changes in glutamate and glutamine distributions in the retinas of cystine/glutamate antiporter knockout mice. Mol Vis 29: 274-288.
Kowalczyk, L., M. Ratera, A. Paladino, P. Bartoccioni, E. Errasti-Murugarren, E. Valencia, G. Portella, S. Bial, A. Zorzano, I. Fita, M. Orozco, X. Carpena, J.L. Vázquez-Ibar, and M. Palacín. (2011). Molecular basis of substrate-induced permeation by an amino acid antiporter. Proc. Natl. Acad. Sci. USA 108: 3935-3940.
Kraidlova, L., G. Van Zeebroeck, P. Van Dijck, and H. Sychrová. (2011). The Candida albicans GAP Gene Family Encodes Permeases Involved in General and Specific Amino Acid Uptake and Sensing. Eukaryot. Cell. 10: 1219-1229.
Krammer, E.M., K. Ghaddar, B. André, and M. Prévost. (2016). Unveiling the Mechanism of Arginine Transport through AdiC with Molecular Dynamics Simulations: The Guiding Role of Aromatic Residues. PLoS One 11: e0160219.
Krause, G. and K.M. Hinz. (2017). Thyroid hormone transport across L-type amino acid transporters: What can molecular modelling tell us? Mol. Cell Endocrinol. [Epub: Ahead of Print]
Krause, G. and K.M. Hinz. (2019). Molecular Mechanisms of Thyroid Hormone Transport by l-Type Amino Acid Transporter. Exp Clin Endocrinol Diabetes. [Epub: Ahead of Print]
Krautz-Peterson, G., S. Camargo, K. Huggel, F. Verrey, C.B. Shoemaker, and P.J. Skelly. (2007). Amino acid transport in schistosomes: Characterization of the permease heavy chain SPRM1hc. J. Biol. Chem. 282: 21767-21775.
Kurihara, S., S. Oda, K. Kato, H.G. Kim, T. Koyanagi, H. Kumagai, and H. Suzuki. (2005). A novel putrescine utilization pathway involves γ-glutamylated intermediates of Escherichia coli K-12. J. Biol. Chem. 280: 4602-4608.
Lee, J. and J.L. Roh. (2022). SLC7A11 as a Gateway of Metabolic Perturbation and Ferroptosis Vulnerability in Cancer. Antioxidants (Basel) 11:.
Lee, Y., P. Wiriyasermkul, C. Jin, L. Quan, R. Ohgaki, S. Okuda, T. Kusakizako, T. Nishizawa, K. Oda, R. Ishitani, T. Yokoyama, T. Nakane, M. Shirouzu, H. Endou, S. Nagamori, Y. Kanai, and O. Nureki. (2019). Cryo-EM structure of the human L-type amino acid transporter 1 in complex with glycoprotein CD98hc. Nat Struct Mol Biol 26: 510-517.
Li, S. and A.R. Whorton. (2005). Identification of stereoselective transporters for S-nitroso-L-cysteine: role of LAT1 and LAT2 in biological activity of S-nitrosothiols. J. Biol. Chem. 280: 20102-20110.
Li, S. and A.R. Whorton. (2007). Functional characterization of two S-nitroso-L-cysteine transporters, which mediate movement of NO equivalents into vascular cells. Am. J. Physiol. Cell Physiol. 292: C1263-1271.
Li, X., W. Zhang, Z. Xing, S. Hu, G. Zhang, T. Wang, T. Wang, Q. Fan, G. Chen, J. Cheng, X. Jiang, and R. Cai. (2024). Targeting SIRT3 sensitizes glioblastoma to ferroptosis by promoting mitophagy and inhibiting SLC7A11. Cell Death Dis 15: 168.
Li, Z. and M. Brendel. (1993). Co-regulation with genes of phospholipid biosynthesis of the CTR/HNM1-encoded choline/nitrogen mustard permease in Saccharomyces cerevisiae. Mol. Gen. Genet. 241: 680-684.
Liao, M.K., S. Gort, and S. Maloy. (1997). A cryptic proline permease in Salmonella typhimurium. Microbiology 143(Pt9): 2903-2911.
Licht, J.A., S.P. Berry, M.A. Gutierrez, and R. Gaudet. (2024). They all rock: A systematic comparison of conformational movements in LeuT-fold transporters. bioRxiv.